Automatic matches of the figure's words to Homo sapiens gene names (unchecked): TDO2, AFMID, KYAT1, KYAT3, KMO, KYNU, IDO2, IDO1, HAAO, QPRT, NAMPT

Caption: The various enzymes and intermediates generated through this de novo synthesis of NAD+ from tryptophan are shown together with the salvage pathway route for generation of NAD+ from nicotinamide, catalysed by NAMPT. Enzymes for which we have strong evidence of downregulation in RCC tissues are marked with a solid grey arrow. Enzymes or substrates observed to be upregulated are marked with a hatched arrow. Enzymes with evidence to suggest they may be down regulated are marked by an open grey arrow.
Paper: Dysregulation at multiple points of the kynurenine pathway is a ubiquitous feature of renal cancer: implications for tumour immune evasion. Nick Hornigold, et al. Br J Cancer. 2020 Jul 7;123(1):137-147. PMC7341846, F5
Pathway figure: Alterations to the kynurenine pathway in RCC
